Iqsec2: innate immunity interactions
Curated in InnateDB. Organism: Mus musculus.

Stat4 interacts with Iqsec2 (transcriptional regulation; Iqsec2 dna). chromatin immunoprecipitation array, CD4-positive helper T cell, PMID 19710469